Ligand: compound 15 [PMID: 32045236]
Type: synthetic organic

Targets:
- Ecto-5'-Nucleotidase [NT5E] (inhibitor, inhibition; pKi 8.5; human; PMID 32045236)
- Ecto-5'-Nucleotidase [Nt5e] (inhibitor, inhibition; pKi 7.8; rat; PMID 32045236)
- Ecto-5'-Nucleotidase [NT5E] (inhibitor, inhibition; pKi 8.4; human; PMID 32045236)